Llgl2: innate immunity interactions
Curated in InnateDB. Organism: Mus musculus.

- Complex of 3 interactors (physical association). anti bait coimmunoprecipitation, epithelial cell, PMID 12725730
- Complex of 5 interactors (physical association). anti bait coimmunoprecipitation, epithelial cell, PMID 12725730